Organism: Arabidopsis thaliana
Source: Gene Ontology annotations (TAIR)

Targets (1):
- AT5G18610 (Q1PDV6), Protein kinase superfamily protein: target of protein kinase activity, mutant phenotype, PMID 24750441

Protein: CERK1
Regulator gene: AT3G21630, chitin elicitor receptor kinase 1
